Recon3D: Lipoate metabolism
Organism: Homo sapiens
1 reaction and 1 gene.

1. Dihydrolipoyl Dehydrogenase
   H+ + Lipoate + Nicotinamide adenine dinucleotide - reduced <=> Dihydrolipoamide + Nicotinamide adenine dinucleotide  (cytosol)
   Genes: DLD